Paper: PMC8938950
Pathway figure: Asymmetric Hydrogenation of Aryl-Substituted Ene-carbamates
